TMEM87B (Homo sapiens): relations recorded in Comparative Toxicogenomics Database

TMEM87B is affected by 17beta-hydroxy-5alpha-androstan-3-one [PMID 29581250]; FR900359 [PMID 37730182]; Lactic Acid [PMID 30851411]; N(alpha)-methyl-L-tryptophan [PMID 31054353]; S-(1,2-dichlorovinyl)-L-cysteine [PMID 35811015]; acrolein [PMID 32699268]; all-trans-retinoic acid [PMID 21934132, 33167477]; alpha-pinene [PMID 32699268]; benzo[a]pyrene [PMID 21871943]; benzo[a]pyrene diol epoxide I [PMID 20018196]; caffeine [PMID 35688186]; calcitriol [PMID 21592394]; copper(II) sulfate [PMID 19549813]; cyclosporin A [PMID 25562108, 27989131]; doxorubicin [PMID 29803840]; folic acid [PMID 21867686]; formaldehyde [PMID 23649840]; hydrogen peroxide [PMID 18951874]; lipopolysaccharide [PMID 35811015]; methylmercury chloride [PMID 23179753]; ozone [PMID 32699268]; paracetamol [PMID 21420995]; perfluorooctanoic acid [PMID 26879310]; sodium arsenite [PMID 22714537, 28595984, 34032870]; sulforaphane [PMID 31838189].
TMEM87B is affected by testosterone [PMID 21592394]; theophylline [PMID 18951874]; valproic acid [PMID 25979313]; volatile organic compound [PMID 32699268]; zoledronic acid [PMID 20977926].